Transport in Escherichia coli ATCC 8739
Subsystem of iEcolC_1368, a genome-scale metabolic model of Escherichia coli ATCC 8739. It holds 15 reactions and 14 genes.

reaction | equation | compartment | EC | gene rule | PMID
LEUt4rpp: L-leucine transport in via sodium symport | L-Leucine [periplasm] + Sodium [periplasm] <-> L-Leucine [cytosol] + Sodium [cytosol] | several | - | EcolC_3232 | -
OCDCEAt2pp: Octadecenoate transport via proton symport | H+ [periplasm] + Octadecenoate (n-C18:1) [periplasm] -> H+ [cytosol] + Octadecenoate (n-C18:1) [cytosol] | several | - | EcolC_1307 | -
GLYBt2pp_copy2: Glycine betaine transport via proton symport (periplasm) | Glycine betaine [periplasm] + H+ [periplasm] <-> Glycine betaine [cytosol] + H+ [cytosol] | several | - | EcolC_3916 | -
HDCAt2pp: Hexadecanoate transport via proton symport | H+ [periplasm] + Hexadecanoate (n-C16:0) [periplasm] -> H+ [cytosol] + Hexadecanoate (n-C16:0) [cytosol] | several | - | EcolC_1309 | -
DXYLUDtex: 1-deoxy-d-xyluose transport | 1-deoxy-D-xylulose [extracellular space] <-> 1-deoxy-D-xylulose [periplasm] | several | - | EcolC_3340 or EcolC_2279 or EcolC_1435 | -
CHITOBpts: Chitobiose transport via PTS | Chitobiose [periplasm] + Phosphoenolpyruvate [cytosol] -> Chitobiose-6-phosphate [cytosol] + Pyruvate [cytosol] | several | - | EcolC_1896 and EcolC_1894 and EcolC_1895 and EcolC_1263 and EcolC_1262 | - Closed in the default model.
RNAMtpp: Nicotinamide riboside transport | N Ribosylnicotinamide [periplasm] -> N Ribosylnicotinamide [cytosol] | several | - | EcolC_2911 | -
OCDCAt2pp: Octadecanoate transport via proton symport | H+ [periplasm] + Octadecanoate (n-C18:0) [periplasm] -> H+ [cytosol] + Octadecanoate (n-C18:0) [cytosol] | several | - | EcolC_1307 | -
GULNLtex: L-gulonate transport | L-gulonate [extracellular space] <-> L-gulonate [periplasm] | several | - | EcolC_3340 or EcolC_2279 or EcolC_1435 | -
TTDCAt2pp: Tetradecanoate transport via proton symport | H+ [periplasm] + Tetradecanoate (n-C14:0) [periplasm] -> H+ [cytosol] + Tetradecanoate (n-C14:0) [cytosol] | several | - | EcolC_1306 | -
DDCAt2pp: Dodecanoate transport via proton symport | Dodecanoate (n-C12:0) [periplasm] + H+ [periplasm] -> Dodecanoate (n-C12:0) [cytosol] + H+ [cytosol] | several | - | EcolC_1306 | -
INOSTtpp: Myo-inositol transport | H+ [periplasm] + Myo-Inositol [periplasm] -> H+ [cytosol] + Myo-Inositol [cytosol] | several | - | - | -
INSTt2: Inositol transport in via proton symport | H+ [extracellular space] + Myo-Inositol [extracellular space] <-> H+ [cytosol] + Myo-Inositol [cytosol] | several | - | - | -
TCBt2ex: Tricarballylate transport into periplasm | Tricarballylate [extracellular space] -> Tricarballylate [periplasm] | several | - | - | -
4HTHRtex: 4-hydroxy-L-threonine transport | 4-Hydroxy-L-threonine [extracellular space] <-> 4-Hydroxy-L-threonine [periplasm] | several | - | EcolC_3340 or EcolC_2279 or EcolC_1435 | -

Genes: EcolC_3232, EcolC_1307, EcolC_3916, EcolC_1309, EcolC_3340, EcolC_2279, EcolC_1435, EcolC_1896, EcolC_1894, EcolC_1895, EcolC_1263, EcolC_1262, EcolC_2911, EcolC_1306